Complex: PAX9-MSX1 complex
Species: Homo sapiens
Database: CORUM
Functions: regulation of DNA-templated transcription; odontogenesis; regulation of RNA biosynthetic process
Disease: PAX9 is involved in tooth agenesis. The results indicate a functional relationship between Pax9 and Msx1 during tooth development.
Purification: two hybrid; coimmunoprecipitation
Reference: PMID 15721141

Subunits (2):
- PAX9 (paired box 9): Paired box protein Pax-9
- MSX1 (msh homeobox 1): Homeobox protein MSX-1
